Pomc (MGI:MGI:97742)
GO-CAM causal activity model. Organism: Mus musculus.

Annotated activities:
- Pomc has hormone activity [PMID 15467755]
- Pomc acts causally upstream of or within regulation of corticosterone secretion [PMID 21184805]
- Pomc acts causally upstream of or within regulation of glycogen catabolic process [PMID 21184805]
- Pomc acts causally upstream of or within glucose homeostasis [PMID 21184805]
- Pomc acts causally upstream of or within regulation of blood pressure [PMID 16243970]
- Pomc has protein binding; input Chga [PMID 16219686]
- Pomc has protein binding; input Cpe [PMID 16219686]
- Pomc has protein binding; input Scg3 [PMID 16219686]
Other statements:
- Pomc (located in cytoplasm) [PMID 18388149]
- Pomc (located in extracellular region) [PMID 16219686]
- Pomc (located in secretory granule (part of adrenocorticotropic hormone secreting cell; part of adenohypophysis pars anterior)) [PMID 1329576]
- Pomc (located in secretory granule) [PMID 16219686]